Organisms with evidence: Comamonas testosteroni, Sphingomonas sp. SYK6
Source: MetaCyc
The source copy stores no step order; order and directions below are inferred from shared metabolites.

Steps:
1. 3-O-methylgallate + oxygen => H+ + 2-pyrone-4,6-dicarboxylate + methanol (EC 1.13.11.-)
   enzyme: 3-O-methylgallate dioxygenase [Comamonas testosteroni], encoded by PmdA (Q8RNY0) + PmdB (Q8RNX9)
   enzyme: 3-O-methylgallate:oxygen 4,5-oxidoreductase [Sphingomonas sp. SYK6], encoded by ligB (P22636) + ligA (P22635)
   enzyme: 3-O-methylgallate:oxygen 4,5-oxidoreductase (decyclizing) [Sphingomonas sp. SYK6], encoded by desZ (Q7WYU8); cofactors: Fe2+
2. 2-pyrone-4,6-dicarboxylate + H2O => (1E)-4-oxobut-1-ene-1,2,4-tricarboxylate + H+ (EC 3.1.1.57)
   enzyme: 2-pyrone-4,6-dicarboxylate hydrolase [Comamonas testosteroni], encoded by pmdD (Q93PS7); inhibited by Mn2+, Co2+, Cu2+, Zn2+
   enzyme: 2-pyrone-4,6-dicarboxylate hydrolase [Sphingomonas sp. SYK6], encoded by ligI (SLG_12570); inhibited by Zn2+, N-ethylmaleimide, 5,5'-dithio-bis-2-nitrobenzoate
   enzyme: 2-pyrone-4,6-dicarboxylate hydrolase [Pseudomonas straminea], encoded by proL (Q75T30); inhibited by p-chloromercuribenzoate, Hg2+, Cu2+, Mn2+, Zn2+, Co2+
   enzyme: 2-pyrone-4,6-dicarboxylate hydrolase, gene not recorded
3. (1E)-4-oxobut-1-ene-1,2,4-tricarboxylate <=> (1E,3E)-4-hydroxybuta-1,3-diene-1,2,4-tricarboxylate (EC 5.3.2.8; spontaneous)
   enzyme: 4-oxalomesaconate tautomerase [Pseudomonas putida], encoded by gllD (PP_2513)
4. (1E,3E)-4-hydroxybuta-1,3-diene-1,2,4-tricarboxylate + H2O <=> 2-hydroxy-4-oxobutane-1,2,4-tricarboxylate (EC 4.2.1.83)
   enzyme: 4-oxalomesaconate hydratase [Sphingomonas sp. SYK6], encoded by ligJ (SLG_12520); activated by L-cysteine; inhibited by Hg2+
   enzyme: 4-carboxy-2-hydroxymuconate hydratase [Comamonas testosteroni], encoded by pmdE (Q93PS9)
   enzyme: 4-oxalmesaconate hydratase [Pseudomonas putida], encoded by gllB (PP_2515); cofactors: Zn2+; located in cytosol
   enzyme: 4-oxalomesaconate hydratase [Pseudomonas straminea], encoded by proH (Q9AQI1); inhibited by copper sulfate, Hg2+, Zn2+, p-chloromercuribenzoate
5. 2-hydroxy-4-oxobutane-1,2,4-tricarboxylate <=> pyruvate + oxaloacetate (EC 4.1.3.17)
   enzyme: 4-carboxy-4-hydroxy-2-oxoadipate aldolase [Pseudomonas putida], encoded by galC (PP_2514); cofactors: Mn2+, Mg2+; inhibited by oxaloacetate (noncompetitive)
   enzyme: 4-carboxy-4-hydroxy-2-oxoadipate aldolase [Comamonas testosteroni], encoded by pmdF (Q93PS8)
   enzyme: 4-oxalocitramalate aldolase [Pseudomonas straminea], encoded by proA (Q9AQI0); cofactors: Mg2+; inhibited by oxaloacetate (competitive), p-chloromercuribenzoate, Hg2+
   enzyme: 4-oxalocitramalate aldolase [Sphingomonas sp. SYK6], encoded by ligK (SLG_12550); cofactors: Mg2+; inhibited by Hg2+, oxaloacetate (competitive), N-ethylmaleimide
   enzyme: 4-hydroxy-4-methyl-2-oxoglutarate aldolase [Pseudomonas putida], encoded by gllC
6. oxaloacetate + H+ => pyruvate + CO2 (EC 4.1.1.112)
   enzyme: oxaloacetate β-decarboxylase [Pseudomonas straminea], encoded by proA (Q9AQI0)
   enzyme: oxaloacetate decarboxylase [Escherichia coli], encoded by eda (b1850); located in cytosol
   enzyme: oxaloacetate β-decarboxylase [Sphingomonas sp. SYK6], encoded by ligK (SLG_12550); cofactors: Mg2+

Genes (19): PmdA, PmdB, ligB, ligA, desZ, pmdD, ligI, proL, gllD, ligJ, pmdE, gllB, proH, galC, pmdF, proA, ligK, gllC, eda

This is the pathway methylgallate degradation

Identifier: METHYLGALLATE-DEGRADATION-PWY
Pathway class: Aromatic Compound Degradation
Part of: syringate degradation
Linked pathways: oxaloacetate -> TCA cycle I (prokaryotic)
Expected taxonomic range: Bacteria
Key reactions: 3-O-methylgallate 4,5-dioxygenase
References: PMID 15262932, 7142106, 11495993

Summary:
Gallate, gallate esters, and compounds structurally related to them are widely distributed in nature. Plant lignin and tannins are major sources of these compounds, which are degraded by soil microorganisms as part of the terrestrial carbon cycle (in [PMID 15262932]). Fission of the benzene nucleus of gallate and its esters is catalyzed by bacterial dioxygenases. Several distinct pathways of aerobic aromatic catabolixm can be initiated by these dioxygenases, and their distribution among bacteria is complex [Gottschalk86]. Examples of these oxidative pathways are MetaCyc pathways gallate degradation II, gallate degradation I, protocatechuate degradation I (meta-cleavage pathway), protocatechuate degradation II (ortho-cleavage pathway), and superpathway of aromatic compound degradation via 3-oxoadipate. An anaerobic pathway for gallate degradation is shown in MetaCyc pathway gallate degradation III (anaerobic).

Cell suspensions of Comamonas testosteroni grown with 4-hydroxybenzoate contain induced protocatechuate 4,5-dioxygenase. This enzyme cleaves the benzene nucleus of 3-O-methylgallate by meta fission to produce 2-pyrone-4,6-dicarboxylate and methanol. Methanol was shown to be eliminated by the cells during pyrone formation, and a mechanism for this reaction was proposed. The 2-pyrone-4,6-dicarboxylate product of the dioxygenase is then degraded by 2-pyrone-4,6-dicarboxylate hydrolase. The product can spontaneously or enzymatically form the enol tautomer, (1Z,3Z)-4-hydroxybuta-1,3-diene-1,2,4-tricarboxylate. Hydration forms 2-hydroxy-4-oxobutane-1,2,4-tricarboxylate. Finally, an aldolase cleaves this compound to pyruvate and oxaloacetate, which enter central metabolism [PMID 7142106].

The hydrolase, hydratase, and aldolase also function in the protocatechuate meta cleavage pathway, and are enzymes central to aromatic compound degradation [PMID 11495993].

In Sphingomonas sp. SYK6 a dedicated 3-O-methylgallate 3,4-dioxygenase has been found (the product of the desZ gene). This enzyme catalyzes a similar ring fission reaction to the one catalyzed by protocatechuate 4,5-dioxygenase [PMID 15262932].
